Curated chemical-gene interactions, Comparative Toxicogenomics Database
Organism: Homo sapiens

The compound results in increased expression of mRNA:
- PCDH10 (PMID 30507090)

The compound results in decreased expression of mRNA:
- PLAU (PMID 30507090)

Effects on cell and tissue processes:
- the compound affects cellular component organization, in Brain, Cell Line, Tumor (PMID 30507090)
- the compound results in decreased cellular metabolic process, in Brain, Cell Line, Tumor (PMID 30507090)

Compound: cytochalasin H (MeSH C034891)
